A biochemical reaction

## Equation
Methanol + Hydrogen peroxide <=> Formaldehyde + 2 H2O

## Compounds
* H2O (C00001, H2O)
* Hydrogen peroxide (C00027, H2O2)
* Formaldehyde (C00067, CH2O)
* Methanol (C00132, CH4O)

## Substrate-product pairs
* Formaldehyde / Methanol (RC00034)

The reaction described above: methanol:hydrogen-peroxide oxidoreductase
KEGG reaction R00602

## Enzymes
* catalase-peroxidase (EC 1.11.1.21)
* catalase (EC 1.11.1.6)
* peroxidase (EC 1.11.1.7)

## Orthologs
* peroxidase (K00430): Arabidopsis AT1G05240, AT1G05250, RCI3, PER4, AT1G14550, AT1G24110, AT1G30870, AT1G34510, AT1G44970, AT1G49570, AT1G68850, AT1G71695, AT1G77100, AT2G18140, AT2G18150, AT2G18980, AT2G22420, AT2G24800, AT2G34060, AT2G35380, AT2G37130, AT2G38380, AT2G38390, AT2G39040, AT2G41480, AT2G43480, AT3G01190, AT3G03670, AT3G17070, AT3G21770, AT3G28200, AT3G32980, PRXCA, PRXCB, AT3G49960, AT3G50990, Prx37, AT4G08780, AT4G11290, AT4G16270, AT4G17690, PRXR1, AT4G25980, AT4G26010, AT4G30170, AT4G31760, AT4G33420, AT4G33870, AT4G36430, AT4G37520, AT4G37530, PRX52, PA2, AT5G06730, AT5G14130, AT5G15180, AT5G17820, AT5G19880, AT5G19890, RHS18, AT5G24070, AT5G39580, AT5G40150, PER64, AT5G47000, AT5G51890, AT5G58390, AT5G58400, AT5G64100, AT5G64110, AT5G64120, AT5G66390, RHS19
* catalase (katE, CAT, K03781): human CAT; budding yeast CTA1, CTT1; Arabidopsis CAT3, CAT1, CAT2; E. coli katE
* catalase-peroxidase (katG, K03782): E. coli katG
* peroxiredoxin 6 (PRDX6, K11188): human PRDX6; Arabidopsis PER1

## Cross-references
* RHEA: 30694
